Candidate Homo sapiens genes, from OCR of the figure and alias matching: SMAD4, SMAD2, SMAD3
Candidate Mus musculus genes, from OCR of the figure and alias matching: Caf, Tgfbr2, Smad4, Smad2, Smad3

Caption: Therapeutic approaches targeting TGF-β signaling pathway.
Paper: Harnessing Carcinoma Cell Plasticity Mediated by TGF-β Signaling. Xuecong Wang, et al. Cancers (Basel). 2021 Jul;13(14):3397. PMC8307280, F2
Pathway figure: Harnessing Carcinoma Cell Plasticity Mediated by TGFB Signaling
